Automatic matches of the figure's words to Homo sapiens gene names (unchecked): HPRT1, APRT

Caption: Xanthine oxidase in the context of purine metabolism. Schematic representation of human purine metabolic pathways, culminating in the production of uric acid. Purine nucleotides are synthesized by alternative pathways, each requiring the key regulatory intermediate 5-phosphoribosyl 1-pyrophosphate (PRPP), which is synthesized from ATP and ribose-5-P in a reaction catalyzed by PRPP synthetase. The pathway of purine synthesis de novo involves a sequence of 10 reactions by means of which a purine ring is synthesized on a ribose-phosphate backbone donated by PRPP. The first reaction in the pathway is the rate-limiting step and is catalyzed by the enzyme amidophopshoribosyltransferase (AmidoPRT). The subsequent 9 reactions in the de novo pathway are represented by the dashed arrow. The alternative pathways of purine nucleotide synthesis are single step processes by which preformed purine bases (adenine, Ade; hypoxanthine (Hyp); guanine, Gua) are salvaged in reactions catalyzed by the phosphoribosyltransferase (PRT) enzymes adeninePRT (APRT) and hypoxanthine-guanine (HPRT), respectively. Regulation of nucleotide synthesis is effected mainly at the AmidoPRT step, by means of antagonistic allosteric regulation of the activity of AmidoPRT by inhibitory (-) purine nucleotide products and PRPP activation. Purine nucleotide products also inhibit PRPP synthetase activity. Purine nucleotides and nucleosides are readily interconverted by means of an extensive and complex series of enzyme-catalyzed reactions that provide the cellular requirements for balanced availability of adenine and guanine nucleotides and nucleosides. Phosphorolysis of the nucleosides inosine and guanosine result in production of Hyp and Gua, which are either salvaged (in the HPRT reaction) or are ultimately and irreversibly oxidized through the base xanthine (Xan) to the end product, uric acid, in reactions catalyzed by xanthine oxidase.
Paper: Recent developments in our understanding of the renal basis of hyperuricemia and the development of novel antihyperuricemic therapeutics. Robert Terkeltaub, et al. Arthritis Res Ther. 2006;8(Suppl 1):S4-S4. PMC3226109, F2
Pathway figure: Xanthine oxidase in the context of purine metabolism
